3-O-caffeoyl-1-methylquinic acid
Homo sapiens, Comparative Toxicogenomics Database, MeSH C490257

3-O-caffeoyl-1-methylquinic acid results in increased expression of mRNA:
- FTH1, GCLC, GSR, HMOX1 (PMID 16631525)

3-O-caffeoyl-1-methylquinic acid results in increased phosphorylation of protein:
- MAPK1, MAPK3, MAPK8, MAPK9 (PMID 16631525)

3-O-caffeoyl-1-methylquinic acid results in increased expression of protein:
- HMOX1 (PMID 16631525)

3-O-caffeoyl-1-methylquinic acid affects the localization of protein:
- NFE2L2 (PMID 16631525)

Interactions in context:
- Buthionine Sulfoximine promotes the reaction [3-O-caffeoyl-1-methylquinic acid results in increased expression of FTH1 mRNA] (PMID 16631525)
- Carmustine inhibits the reaction [3-O-caffeoyl-1-methylquinic acid results in increased expression of FTH1 mRNA] (PMID 16631525)
- Glutathione inhibits the reaction [3-O-caffeoyl-1-methylquinic acid results in increased expression of FTH1 mRNA] (PMID 16631525)
- Acetylcysteine inhibits the reaction [3-O-caffeoyl-1-methylquinic acid results in increased expression of GCLC mRNA] (PMID 16631525)
- Acetylcysteine inhibits the reaction [3-O-caffeoyl-1-methylquinic acid results in increased expression of GSR mRNA] (PMID 16631525)
- Acetylcysteine inhibits the reaction [3-O-caffeoyl-1-methylquinic acid results in increased expression of HMOX1 mRNA] (PMID 16631525)
- Buthionine Sulfoximine promotes the reaction [3-O-caffeoyl-1-methylquinic acid results in increased expression of HMOX1 mRNA] (PMID 16631525)
- Carmustine inhibits the reaction [3-O-caffeoyl-1-methylquinic acid results in increased expression of HMOX1 mRNA] (PMID 16631525)
- Glutathione inhibits the reaction [3-O-caffeoyl-1-methylquinic acid results in increased expression of HMOX1 mRNA] (PMID 16631525)
- pyrazolanthrone inhibits the reaction [3-O-caffeoyl-1-methylquinic acid results in increased expression of HMOX1 protein] (PMID 16631525)
- Acetylcysteine inhibits the reaction [3-O-caffeoyl-1-methylquinic acid affects the localization of NFE2L2 protein] (PMID 16631525)
- Glutathione inhibits the reaction [3-O-caffeoyl-1-methylquinic acid affects the localization of NFE2L2 protein] (PMID 16631525)
- pyrazolanthrone inhibits the reaction [3-O-caffeoyl-1-methylquinic acid affects the localization of NFE2L2 protein] (PMID 16631525)
